DKFZP686F1789: pathway-derived functional interactions
Reactome functional interaction network. Organism: Homo sapiens.

- DKFZP686F1789 acts on [activation] RAC1.